Pathway figure: Sagittal representation of the mesocorticolimbic system and the brain stress-related areas
Paper: Interaction Between Stress and Addiction: Contributions From Latin-American Neuroscience. Angélica Torres-Berrio, et al. Front Psychol. 2018;9:2639. PMC6308142, F1
Possible Mus musculus genes, matched automatically to the figure's text: crf, Cort, ac, Amy, ap

Caption: Sagittal representation of the mesocorticolimbic system and the brain stress-related areas. (A) The mesocorticolimbic system is composed of dopamine projection neurons (green arrow) that innervate the nucleus accumbens (NAc) and prefrontal cortex (PFC). Drugs of abuse such as cocaine or amphetamine increase the activity of VTA neurons and lead to dopamine release in the NAc and PFC. The HPA axis comprises the paraventricular nucleus of the hypothalamus (PVN), the anterior pituitary gland (AP) and the adrenal cortex (AC). Stressful stimuli activate the PVN, which releases CRF (blue arrow) in the AP and stimulates adrenocorticotropic hormone (ACTH) (orange arrow) secretion into the bloodstream. In turn, ACTH reaches the AC to induce release of corticoids (CORT, brown arrow). Activation of the HPA is terminated by a negative feedback mechanism induced by corticoids in the PVN and AC. Acute and chronic exposure to stress lead to vulnerability to drug addiction by strengthening plasticity across the mesocorticolimbic pathway. Indeed, stress induces DA release in the PFC and NAc and “sensitizing” VTA neurons (). (B) Relevant stress-related areas and their interaction with the brain’s reward system. Corticosteroids from the adrenal gland stimulate the VTA and the extended amygdala [bed nucleus of the stria terminalis (BNST), amygdala (AMY), and the shell of the NAc]. The arousal system and the noradrenergic projections from the locus coeruleus (LC) is also represented (dashed lines).
